Organism: Homo sapiens

Regulation collected from pathway and interaction resources:
1. E2F4 (Transcription factor E2F4) regulates transcription of [this gene product] [HTRIdb; PMID 17531812]

Intercellular roles and location: cell surface, extracellular, plasma membrane, plasma membrane transmembrane, receptor, transmembrane

Target: OR12D2
Identifier: P58182
Protein name: Olfactory receptor 12D2